Thermodynamics of the reactions of phosphate acetyltransferase and formate C-acetyltransferase (EC 2.3.1.8&2.3.1.54), NIST TECRDB

pyruvate(aq) + orthophosphate(aq) = acetyl phosphate(aq) + formate(aq)
  Tanaka N.; Johnson M.J.; J. Bacteriol.; 108 1107 (1971). Method: chromatography and spectrophotometry. Buffer: glycylglycine (0.050 mol dm-3).
  - K' 23, T 310.15 K, pH 7.2, rating C